MNXR158343: HMR 0415

Reaction: (7Z,10Z,13Z,16Z)-docosatetraenoate [side 1] + H(+) [side 2] + ADP [side 2] + phosphate [side 2] = (7Z,10Z,13Z,16Z)-docosatetraenoate [side 2] + ATP [side 2] + H2O [side 2]
Mass and charge balanced. Transport between compartments.
Compounds:
- (7Z,10Z,13Z,16Z)-docosatetraenoate (MNXM1108185; chebi:77225), C22H35O2, charge -1, SMILES CCCCC/C=C\C/C=C\C/C=C\C/C=C\CCCCCC(=O)[O-]
- H(+) (MNXM1; mnx:PROTON), H, charge 1, SMILES [H+]
- ADP (MNXM40333; chebi:456216), C10H12N5O10P2, charge -3, SMILES NC1=NC=NC2=C1N=CN2[C@@H]1O[C@H](COP(=O)([O-])OP(=O)([O-])[O-])[C@@H](O)[C@H]1O
- phosphate (MNXM9; chebi:43474), HO4P, charge -2, SMILES [H]OP(=O)([O-])[O-]
- ATP (MNXM3; chebi:30616), C10H12N5O13P3, charge -4, SMILES NC1=NC=NC2=C1N=CN2[C@@H]1O[C@H](COP(=O)([O-])OP(=O)([O-])OP(=O)([O-])[O-])[C@@H](O)[C@H]1O
- H2O (WATER; mnx:WATER), H2O, charge 0, SMILES [H]O[H]

The same reaction in each source database:
- BiGG HMR_0415 (HMR 0415): ADP C10H12N5O10P2 [cytosol] + H+ [cytosol] + Phosphate [cytosol] + Adrenic acid [extracellular] = ATP C10H12N5O13P3 [cytosol] + H2O H2O [cytosol] + Adrenic acid [cytosol]
